Organism: Homo sapiens

Ligands in cell-cell communication lists:
gamma-Aminobutyric acid: listed by MEBOCOST, MetaLinksDB; metabolite receptor; metabolite activation; score 975
GABA (made or released through GAD1+GAD2+SLC32A1): listed by NeuronChatDB; Neurotransmitter
NPTN (Neuroplastin): listed by NicheNet v1; predicted

Receptor: GABRB3
Protein name: Gamma-aminobutyric acid receptor subunit beta-3